Release, Cytokine
Key event 87, AOP-Wiki

Level of organisation: Cellular
Cell type: eukaryotic cell
Component: process cytokine secretion (GO:0050663), object Cytokine (FMA:84050), action increased
Upstream events: Bile accumulation, Pathological condition; Frustrated phagocytosis; Increased activation, Nuclear factor kappa B (NF-kB); Endothelial cell dysfunction
Downstream events: Increase, Inflammation; Increased, recruitment of inflammatory cells; Platelet activation, Increased; Neutrophil activation, Increased; Necrosis; Apoptosis; Activation of inflammation pathway
Taxa (evidence): human (high), mouse (high)

Part of:
- Cholestatic Liver Injury induced by Inhibition of the Bile Salt Export Pump (ABCB11) (AOP 27, as key event)
- Frustrated phagocytosis-induced lung cancer (AOP 303, as key event)
- Dysregulated prolonged Toll Like Receptor 9 (TLR9) activation leading to Multi Organ Failure involving Acute Respiratory Distress Syndrome (ARDS) (AOP 377, as key event)
- Endothelial cell dysfunction leading to thromboinflammation (AOP 412, as key event)
- Co-exposure to microplastics and cadmium leading to progression from NAFLD to liver tumorigenesis (AOP 638, as molecular initiating event)

How it works:
Cytokines are small, soluble molecules secreted by cells to enable intercellular communication. Cytokines may act on the cells that secrete them (autocrine action), on nearby cells (paracrine action), as well as on distant cells (endocrine action). Cytokines can act synergistically or antagonistically, and secretion from one cell can trigger upregulation of a further range of cytokines from the same cell or others [1]. Most cells in the body are able to secrete them, and several subfamilies belong to the group of cytokines, such as chemokines, interferons, interleukins, tumor necrosis factors (TNF), transforming growth factors (TGF) and colony-stimulating factors. They are important players in modulating fundamental biological processes, including body growth, adiposity, lactation, hematopoiesis, and also inflammation and immunity[2]. Damaged cells, such as apoptotic cells, can trigger the upregulation and release of cytokines to induce the inflammatory response. An important receptor responsible for cell death-related cytokine regulation is Fas, a cell surface glycoprotein which belongs to the tumor necrosis factor (TNF) receptor family. The role of Fas in the onset of inflammation by upregulating inflammatory cytokines is increasingly discussed. Fas-activation can trigger the production of MCP-1 and IL-8 and its associated chemotaxis of phagocytes toward apoptotic cells[3].
TNF-α is an inflammatory mediator that can be secreted by many cell types, including hepatocytes and Kupffer cells. TNF-induced cytokines and chemokines, such as IL-6, IL-8, GMCSF, CXCL1, and RANTES, can trigger immune responses by producing acute phase proteins and recruitment of inflammatory cells such as neutrophils, macrophages, and basophils to the site of inflammation. Moreover, an increased production of monocytes/macrophages from bone marrow is triggered[3].
On the other hand, inflammation can be suppressed by cytokines and mediators such as IL-10 and TGF-β. In the liver, TGF-β1 is the most abundant isoform and is secreted by immune cells, stellate cells, and epithelial cells. IL-10 inhibits T cell-, monocyte-, and macrophage-mediated functions and has been detected in several liver cells, in¬cluding hepatocytes, stellate cells, and Kupffer cells [2].

How it is measured or detected:
Methods that have been previously reviewed and approved by a recognized authority should be included in the Overview section above.
All other methods, including those well established in the published literature, should be described here.
Consider the following criteria when describing each method:
1. Is the assay fit for purpose?
2. Is the assay directly or indirectly (i.e. a surrogate) related to a key event relevant to the final
adverse effect in question?
3. Is the assay repeatable?
4. Is the assay reproducible?
mRNA expression levels of inflammatory cytokines can be determined by using real-time PCR as described in [4]. Equally, In Situ Hybridization of mRNA in liver tissue can be used [5].
Plasma levels of pro-inflammatory cytokines, or levels in cell supernatants can be analysed by enzyme linked immunosorbent assay (ELISA) using commercial kits [6][3]. A more advanced system was described recently by using a multiplex immunoassay platform. In a 96 well plate format the authors describe the analysis of blood, urine and breath samples of human volunteers in a Meso Scale Discovery (MSD) multiplex electrochemiluminescent immunoassay system [7].

Taxonomic applicability:
[4][6][5]: mouse
[3][7]: human

References:
- ↑ Zhang JM, An J. Cytokines, inflammation, and pain. Int Anesthesiol Clin. 2007 Spring;45(2):27-37
- ↑ 2.0 2.1 Braunersreuther V, Viviani GL, Mach F, Montecucco F. Role of cytokines and chemokines in non-alcoholic fatty liver disease. World J Gastroenterol. 2012 Feb 28;18(8):727-35
- ↑ 3.0 3.1 3.2 3.3 Cullen SP, Henry CM, Kearney CJ, Logue SE, Feoktistova M, Tynan GA, Lavelle EC, Leverkus M, Martin SJ. Fas/CD95-induced chemokines can serve as "find-me" signals for apoptotic cells. Mol Cell. 2013 Mar 28;49(6):1034-48
- ↑ 4.0 4.1 Cui Y, Liu H, Zhou M, Duan Y, Li N, Gong X, Hu R, Hong M, Hong F. Signaling pathway of inflammatory responses in the mouse liver caused by TiO2 nanoparticles. 2011; J. Biomed. Mater. Res. - Part A 96 A:221–229
- ↑ 5.0 5.1 Faouzi S, Burckhardt BE, Hanson JC, Campe CB, Schrum LW, Rippe RA, Maher JJ. Anti-Fas induces hepatic chemokines and promotes inflammation by an NF-kappa B-independent, caspase-3-dependent pathway. J Biol Chem. 2001 Dec 28;276(52):49077-82
- ↑ 6.0 6.1 Ma L, Zhao J, Wang J, Liu J, Duan Y, Liu H, Li N, Yan J, Ruan J, Wang H, Hong F. The Acute Liver Injury in Mice Caused by Nano-Anatase TiO2. Nanoscale Res Lett. 2009 Aug 1;4(11):1275-85
- ↑ 7.0 7.1 Stiegel MA, Pleil JD, Sobus JR, Morgan MK, Madden MC. Analysis of inflammatory cytokines in human blood, breath condensate, and urine using a multiplex immunoassay platform. Biomarkers. 2015 Feb;20(1):35-46